Regulon: EIL3 regulon
Species: Arabidopsis thaliana
Database: ATRM (Arabidopsis Transcriptional Regulatory Map)
Regulator gene: AT1G73730, ETHYLENE-INSENSITIVE3-like 3

Activated targets (4):
- SULTR1;2 (AT1G78000), sulfate transporter 1;2: PMID 17114350
- BCAT4 (AT3G19710), branched-chain aminotransferase4: PMID 17114350
- CYP79B2 (AT4G39950), cytochrome P450, family 79, subfamily B, polypeptide 2: PMID 17114350
- APS4 (AT5G43780), Pseudouridine synthase/archaeosine transglycosylase-like family protein: PMID 17114350

Repressed targets (6):
- CYP79F2 (AT1G16400), cytochrome P450, family 79, subfamily F, polypeptide 2: PMID 17114350
- CYP79F1 (AT1G16410), cytochrome p450 79f1: PMID 17114350
- CYP79B3 (AT2G22330), cytochrome P450, family 79, subfamily B, polypeptide 3: PMID 17114350
- UGP3 (AT3G56040), UDP-glucose pyrophosphorylase 3: PMID 19286968
- CYP83B1 (AT4G31500), cytochrome P450, family 83, subfamily B, polypeptide 1: PMID 17114350
- MYB34 (AT5G60890), myb domain protein 34: PMID 17114350, 18042203
